Pathway figure: Bidirectional molecular crosstalk between GC and sarcopenia
Paper: From mechanisms to management: a comprehensive review of sarcopenia in gastric cancer. Wenhao Liu, et al. Front Nutr. 2026 Jan 28;13(NA). PMC12890681, F1
Possible Homo sapiens genes, matched automatically to the figure's text: SPARC, GC, FSTL1, TRAF2, IGF1, SAMD3, STAT3, MTOR

Caption: Bidirectional molecular crosstalk between GC and sarcopenia. GC promotes muscle waste by releasing inflammatory cytokines, such as IL-6, TNF-α, and IL-8, along with DAMPs, and by competing for nutrients, including glucose and amino acids. These processes collectively activate proteolytic pathways, for example MuRF-1 and Atrogin-1 via JAK/STAT3 and NF-κB signaling, and inhibit anabolic signaling, such as the IGF-1/PI3K/AKT/mTOR axis, leading to muscle atrophy. Conversely, skeletal muscle secretes myokines, exemplified by SPARC, and metabolites that feedback to modulate tumor growth and the immune microenvironment. AKT, protein kinase B; FoXO, forkhead box transcription factor; IL, interleukin; FSTL, follistatin-like protein 1; MP, muscle protein; mTOR, mammalian target of rapamycin; MuRF-1, muscle RING-finger protein-1; NF-kB, nuclear factor-kappa beta; STAT3, signal transducer and activator of transcription 3; TNF, tumor necrosis factor; TGF-α, transforming growth factor-α; GC, gastric cancer; AAs, amino acids; SPARC, secreted protein acidic and rich in cysteine; IGF-1, insulin-like growth factor 1; PI3K, phosphoinositide 3-kinase; Ub, ubiquitination; DAMPs, damage-associated molecular patterns; JAK, janus kinase; TRAF2, TNF receptor associated factor 2; IKK, IκB kinase; SAMD, SMAD family member; MyoD, myoblast determination protein; Atrogin-1, muscle atrophy f-box protein; RBC, red blood cell; MDSCs, myeloid-derived suppressor cells; ROS, reactive oxygen species. Created in BioRender. Liu, W. (2026) https://BioRender.com/o139s2c
